Organisms with evidence: Penicillium chrysogenum
Source: MetaCyc

Steps:
1. octanoyl-CoA + isopenicillin N + H2O => H+ + coenzyme A + penicillin K + L-2-aminoadipate (EC 2.3.1.164)
   enzyme: acyl coenzyme A: isopenicillin N acyltransferase, gene not recorded (protein acyl coenzyme A: isopenicillin N acyltransferase β subunit + acyl coenzyme A: isopenicillin N acyltransferase α subunit)
   enzyme: acyl coenzyme A: isopenicillin N acyltransferase [Penicillium chrysogenum], encoded by penDE

Genes (1): penDE

The pathway described above is: penicillin K biosynthesis

Identifier: PWY-5630
Pathway class: Antibiotic Biosynthesis
Expected taxonomic range: Fungi
